Peptidoglycan biosynthesis in Bacillus cereus (strain G9842)

Class: Cell wall biogenesis

Member: Phospho-N-acetylmuramoyl-pentapeptide-transferase, gene mraY (BCG9842_B1227), UniProt B7IUS3, EC 2.7.8.13
  UDP-N-acetyl-alpha-D-muramoyl-L-alanyl-gamma-D-glutamyl-meso-2,6-diaminopimeloyl-D-alanyl-D-alanine + di-trans,octa-cis-undecaprenyl phosphate = di-trans,octa-cis-undecaprenyl diphospho-N-acetyl-alpha-D-muramoyl-L-alanyl-D-glutamyl-meso-2,6-diaminopimeloyl-D-alanyl-D-alanine + UMP [RHEA:28386]
  Cofactors: Mg(2+)
  Location: Cell membrane; Multi-pass membrane protein
  Function: Catalyzes the initial step of the lipid cycle reactions in the biosynthesis of the cell wall peptidoglycan: transfers peptidoglycan precursor phospho-MurNAc-pentapeptide from UDP-MurNAc-pentapeptide onto the lipid carrier undecaprenyl phosphate, yielding undecaprenyl-pyrophosphoryl-MurNAc-pentapeptide, known as lipid I.
  Evidence for the pathway: by sequence model
Member: UDP-N-acetylmuramate--L-alanine ligase, gene murC (BCG9842_B0437), UniProt B7IKV4, EC 6.3.2.8
  UDP-N-acetyl-alpha-D-muramate + L-alanine + ATP = UDP-N-acetyl-alpha-D-muramoyl-L-alanine + ADP + phosphate + H(+) [RHEA:23372]
  Location: Cytoplasm
  Function: Cell wall formation.
  Evidence for the pathway: by sequence model
Member: UDP-N-acetylmuramoylalanine--D-glutamate ligase, gene murD (BCG9842_B1228), UniProt B7IUS2, EC 6.3.2.9
  UDP-N-acetyl-alpha-D-muramoyl-L-alanine + D-glutamate + ATP = UDP-N-acetyl-alpha-D-muramoyl-L-alanyl-D-glutamate + ADP + phosphate + H(+) [RHEA:16429]
  Location: Cytoplasm
  Evidence for the pathway: by sequence model
Member: Glutamate racemase, gene murI (BCG9842_B0632), UniProt B7IIZ3, EC 5.1.1.3
  L-glutamate = D-glutamate [RHEA:12813]
  Function: Provides the (R)-glutamate required for cell wall biosynthesis.
  Evidence for the pathway: by sequence model
